Glycerol degradation via glycerol kinase pathway in Streptococcus pneumoniae (strain 70585)

Class: Polyol metabolism

Sub-pathway: sn-glycerol 3-phosphate from glycerol
Step 1 of 1: Glycerol kinase, gene glpK (SP70585_2312), UniProt C1CBG2, EC 2.7.1.30
  glycerol + ATP = sn-glycerol 3-phosphate + ADP + H(+) [RHEA:21644]
  Regulation: Activated by phosphorylation and inhibited by fructose 1,6-bisphosphate (FBP).
  Evidence for the pathway: by sequence model
